Type: protein
Organism: Homo sapiens

Targets:
- [this protein] up-regulates the activity of Cullin 1-RBX1-Skp1 (complex) by binding. PMID 26299618, PMID 26085330
- [this protein] destabilizes ABCB1 by binding. PMID 26299618
- [this protein] destabilizes EID1 by binding. PMID 26085330

Regulator: FBXO21
Identifier: O94952
Protein name: F-box only protein 21